2-methoxyhydroquinone (cpd33035) in ModelSEED biochemistry

formula C7H8O3, charge 0, mass 140.138; SMILES COc1cc(O)ccc1O; InChIKey LAQYHRQFABOIFD-UHFFFAOYSA-N

Synonyms: 2-methoxybenzene-1,4-diol

MetaCyc CPD-20978

Formed in:
- H2O + Acceptor + (+)-6-hydroxypinoresinol <=> Donor-H2 + 2-methoxyhydroquinone + 4-(4-hydroxy-3-methoxyphenyl)-tetrahydro-3H-furo[3,4-c]furan-1-one (rxn41410)
Consumed in:
- H+ + 2-methoxyhydroquinone + a [Co(I) methoxylated-aromatic-compound-specific corrinoid protein] <=> Hydroxyquinol + a [methyl-Co(III) methoxylated-aromatic-compound-specific corrinoid protein] (rxn57496)
- O2 + 2-methoxyhydroquinone => H+ + (2Z,4E)-4-hydroxy-6-methoxy-6-oxohexa-2,4-dienoate (rxn60069)